MNXR173549: R08074

Reaction: Dihydrozeatin (MNXM1371433) + beta-D-ribofuranose (MNXM3548) = Dihydrozeatin riboside (MNXM5720) + H2O (WATER)
Mass and charge balanced.

The same reaction in each source database:
- ModelSEED rxn15719 (R08074): H2O + Dihydrozeatin riboside = Dihydrozeatin + beta-D-Ribofuranose
